Defective POMT1 causes MDDGA1, MDDGB1 and MDDGC1

Organism: Homo sapiens
Source: Reactome R-HSA-5083633

Co-expression of both protein O-mannosyl-transferases 1 and 2 (POMT1 and POMT2; CAZy family GT39) is necessary for enzyme activity, that is mediating the transfer of mannosyl residues to the hydroxyl group of serine or threonine residues of proteins such as alpha-dystroglycan (DAG1; MIM:128239). DAG1 is a cell surface protein that plays an important role in the assembly of the extracellular matrix in muscle, brain, and peripheral nerves by linking the basal lamina to cytoskeletal proteins. Defects in POMT1 (MIM:607423) results in defective glycosylation of DAG1 and can cause severe congenital muscular dystrophy-dystroglycanopathies ranging from a severe type A, MDDGA1 (brain and eye abnormalities; MIM:236670), through a less severe type B, MDDGB1 (congenital form with mental retardation; MIM:613155) to a milder type C, MDDGC1 (limb girdle form; MIM:609308) (Bertini et al. 2011, Wells 2013).
References, PMID: 23329833, 22172424

Part of: Diseases associated with O-glycosylation of proteins

Steps:

(1) Defective POMT1 does not transfer Man from Dol-P-Man to DAG1
Failed reaction: it does not take place, and no products form. Normal inputs: DAG1(30-653) [cytosol] + DOLP-Man [cytoplasmic side of endoplasmic reticulum membrane]
Defective catalyst: POMT1 mutants:POMT2 [endoplasmic reticulum membrane], lacking its normal dolichyl-phosphate-mannose-protein mannosyltransferase activity (EC 2.4.1.109)
Co-expression of both protein O-mannosyl-transferases 1 and 2 (POMT1 and POMT2; CAZy family GT39) is necessary for enzyme activity, that is mediating the transfer of mannosyl residues to the hydroxyl group of serine or threonine residues of proteins such as alpha-dystroglycan (DAG1; MIM:128239). DAG1 is a cell surface protein that plays an important role in the assembly of the extracellular matrix in muscle, brain, and peripheral nerves by linking the basal lamina to cytoskeletal proteins. Defects in POMT1 (MIM:607423) results in defective glycosylation of DAG1 and can cause severe congenital muscular dystrophy-dystroglycanopathies ranging from a severe type A, MDDGA1 (brain and eye abnormalities; MIM:236670), through a less severe type B, MDDGB1 (congenital form with mental retardation; MIM:613155) to a milder type C, MDDGC1 (limb girdle form; MIM:609308) (Bertini et al. 2011, Wells 2013).
Several mutations are known and mutations causing the severest type A1 form include G76R, Q303*, S727Afs*3, W705Lfs*26 and D723Efs*8 (Beltran-Valero de Bernabe et al. 2002, Godfrey et al. 2007, Mercuri et al. 2009).
Where:
  DOLP-Man = dolichyl beta-D-mannosyl phosphate(1-)
  POMT1 mutants:POMT2 = complex of POMT1 mutants, POMT2
  POMT1 mutants = any of POMT1 D723Efs*8, POMT1 G76R, POMT1 Q303*, POMT1 S727Afs*3, POMT1 W705Lfs*26
  POMT1 D723Efs*8: with Replacement of residues 723 to 729 by EQVTLAT
  POMT1 S727Afs*3: with Replacement of residues 727 to 728 by AT
  POMT1 W705Lfs*26: with Replacement of residues 705 to 729 by LVLLRVPRVQHAAPTHLRGQVTLAT
References, PMID: 19299310, 23329833, 17878207, 22172424, 12369018

Participating genes (3): DAG1, POMT1, POMT2